A compound

Properties:
- Formula: C20H31NO7
- Exact mass: 397.2101
- Mol weight: 397.46

Classification:
- Phytochemical compounds > Alkaloids > Alkaloids derived from ornithine > Pyrrolizidine alkaloids
- Natural toxins > Phytotoxins > Alkaloids > Pyrrolizidine alkaloids

This compound is Echimidine.
KEGG compound C10299
Also called: 7-Angelyl-9-echimidinylretronecine

Cross-references:
- CAS: 520-68-3
- PubChem: 12485
- KNApSAcK: C00002085
- NIKKAJI: J867.787E
